Curated chemical-gene interactions, Comparative Toxicogenomics Database
Organism: Rattus norvegicus

The compound results in increased expression of mRNA:
- Abca1, Abcg5, Abcg8, Cyp7a1, Cyp7b1 (PMID 20362056)
- Abcc2, Gsta5, Sult1a1 (PMID 24146111)

The compound results in increased expression of protein:
- Alb, Gc, Hpx, Tf (PMID 23261757)

The compound results in increased activity of protein:
- Casp3, Casp9 (PMID 17522072)

The compound results in decreased expression of mRNA:
- Cyp2c11 (PMID 24146111)
- Cyp7b1 (PMID 20362056)

The compound affects the expression of mRNA:
- Cyp3a2, Cyp3a23-3a1 (PMID 24146111)

The compound results in decreased activity of protein:
- Cyp7a1 (PMID 20362056)

Interactions in context:
- [the compound results in decreased activity of CYP7A1 protein] which results in decreased chemical synthesis of cholest-5-en-3 beta,7 alpha-diol (PMID 20362056)

Effects on cell and tissue processes:
- the compound inhibits the reaction [[Flavin Mononucleotide co-treated with Sodium Chloride co-treated with Edetic Acid co-treated with ammonium ferrous sulfate co-treated with NADP metabolite co-treated with Enzymes and Coenzymes] results in increased lipid oxidation] (PMID 106178)
- the compound inhibits the reaction [[[Flavin Mononucleotide co-treated with Sodium Chloride co-treated with Edetic Acid co-treated with ammonium ferrous sulfate co-treated with NADP metabolite co-treated with Enzymes and Coenzymes] results in increased lipid oxidation] which results in increased abundance of Malondialdehyde] (PMID 106178)
- the compound results in increased lipid oxidation, in Hippocampus (PMID 25743749)
- [the compound results in increased lipid oxidation] which results in increased abundance of Lipid Peroxides, in Hippocampus (PMID 25743749)
- the compound results in decreased locomotory exploration behavior (PMID 25743749)
- the compound results in increased positive regulation of behavioral fear response (PMID 25743749)
- the compound results in increased positive regulation of glutathione peroxidase activity, in Hippocampus (PMID 25743749)
- the compound results in decreased positive regulation of locomotion involved in locomotory behavior (PMID 25743749)
- the compound results in increased positive regulation of superoxide dismutase activity, in Hippocampus (PMID 25743749)
- the compound results in increased protein oxidation, in Hippocampus (PMID 25743749)
- the compound results in increased swimming behavior (PMID 25743749)

Compound: Uranyl Nitrate (MeSH D014502)
